Pathway figure: The function of TBK1 on autophagy and endo-lysosomal pathways
Paper: Phospho-proteome profiling in human neurons reveals targets of TBK1 in ALS/FTD-associated autophagy networks. Julie Smeyers, et al. Cell Rep. 2025 Nov 25;44(11). PMC12967247, F7
Text mining of the figure suggests these Homo sapiens genes: TBC1D15, FTH1, RAB7A, NCOA4, OPTN, TAX1BP1, NBR1, GABARAPL2, C9orf72, SMCR8, NCOA7, RAB11B, TBK1, TANK, TBKBP1, AZI2, IRF3

Caption: This scheme summarizes the multifaceted roles that TBK1 plays in selective autophagy and endo-lysosomal pathways in neurons. TBK1 interacts with its adapter proteins in neurons. Through phosphorylation of its targets, including selective autophagy cargo receptors and other autophagy factors, TBK1 likely contributes to autophagy initiation, cargo recruitment, and autophagosome-lysosome fusion. Importantly, we provide evidence that TBK1 may also directly regulate lysosomal activity via RAB7A in neurons and possibly even related retromer function via RAB11B (Note: while not observed here in neurons, the G217R variant modestly affected IRF3 phosphorylation in iPSCs, and TBK1 is well known to regulate the interferon response pathway in non-neuronal subtypes)
